Organism: Trichoderma reesei RUT C-30
EC: 1.1.1.179

## Function
NADP-dependent D-xylose dehydrogenase catalyzing the oxydation of D-xylose into D-xylonolactone. Displays also some, albeit lower activity with D-glucose, D-galactose and L-arabinose as substrate. Probably not involved in D-xylose degradation, as it has been shown that H.jecorina assimilates D-xylose via D-xylose reductase and xylitol dehydrogenase, and it is unable to grow on D-xylonic acid as sole carbon source. May play a role in the regeneration of NADP(+) in the presence of D-xylose.

## Reactions catalysed
D-Xylose + NADP <=> D-Xylono-1,5-lactone + NADPH + Hydrogen Ion

Enzyme or complex: D-xylose:NADP+ 1-oxidoreductase  (D-xylose 1-dehydrogenase (NADP(+)), xyd1, UniProt A0A024SMV2)